A biochemical reaction

## Equation
dTMP + H2O <=> Thymidine + Orthophosphate

## Compounds
* H2O (C00001, H2O)
* Orthophosphate (C00009, H3PO4)
* Thymidine (C00214, C10H14N2O5)
* dTMP (C00364, C10H15N2O8P)

## Substrate-product pairs
* Thymidine / dTMP (RC00017)

## Pathways
* Pyrimidine metabolism (map00240)
* Metabolic pathways (map01100)
* Nucleotide metabolism (map01232)

Name of this reaction: thymidylate 5'-phosphohydrolase
KEGG reaction R01569

## Enzymes
* thymidylate 5'-phosphatase (EC 3.1.3.35)
* 5'-nucleotidase (EC 3.1.3.5)
* 5'-deoxynucleotidase (EC 3.1.3.89)
* (EC 3.1.3.-)

## Orthologs
* 5'-nucleotidase (K01081): human NT5C1B-RDH14, NT5C3B, NT5C2, NT5DC4, NT5C, NT5E, NT5C3A, NT5M, NT5C1A, NT5C1B
* 5'-nucleotidase (nagD, K02566): E. coli umpH
* 5'/3'-nucleotidase (surE, K03787): Arabidopsis AT1G72880, AT4G14930; E. coli umpG
* 5'-nucleotidase (yfdR, K06952): E. coli yfdR
* 5'-deoxynucleotidase (YGK1, HDDC2, K07023): human HDDC2; budding yeast YBR242W, YGK1; Arabidopsis AT1G26160, AT2G23820
* 2',3'-cyclic-nucleotide 2'-phosphodiesterase / 3'-nucleotidase / 5'-nucleotidase (yfkN, K08693)
* 5'-deoxynucleotidase (yfbR, K08722): E. coli yfbR
* pyrimidine 5'-nucleotidase (yjjG, K08723): E. coli yjjG
* 5'-nucleotidase / UDP-sugar diphosphatase (ushA, K11751): E. coli ushA
* 5'-nucleotidase (NT5E, CD73, K19970): human NT5E
* pyrimidine 5'-nucleotidase (pynA, K25434)

## Cross-references
* RHEA: 11083
